Virtual Cell model, repository virtualcell/vcdb: Aging_Study_Quadrant3

cloned from '705dataset3' owned by user pallyjoel
cloned from '2012-06-08-SampleBistab' owned by user mblinov
cloned from '2012-05-17-SampleBistab' owned by user pallyjoel
cloned from '2012-05-01-bistab' owned by user mblinov
cloned from '2012-04-24-bistab' owned by user pallyjoel
cloned from '2012-04-05-bistab' owned by user mblinov


Species
- Death: initial 0
- Frailty: initial 51
- Robustness: initial 49
- IL6: initial 0.00623
- IGF1: initial 148

Reactions
1. r1: (nothing) => IGF1
   modifier: IL6 (lowers the rate)
   rate = (k2 / (1.0 + ((KscalIL6 * IL6) ^ m)))
   in Blood
2. r2: IL6 => (nothing)
   rate = (k3 + (k4 * IL6))
   in Blood
3. r3: IGF1 => (nothing)
   rate = (k5 + (k6 * IGF1))
   with k5 = 0 uM.s-1, k6 = 0.0106 s-1
   in Blood
4. r5: Robustness <=> Frailty
   modifiers: IL6 (raises the rate), IGF1 (lowers the rate)
   rate = (kf * Robustness * IL6 / (1.0 + (kf2 * IGF1)))
   in Blood
5. r6: Frailty <=> Death
   modifier: IL6 (raises the rate)
   rate = (kd * Frailty * IL6)
   in Blood
6. r0: (nothing) => IL6
   modifier: IGF1 (lowers the rate)
   rate = (k1 / (1.0 + ((KscalIGF * IGF1) ^ n)))
   in Blood

Parameters
k1 = 0.104; k2 = 69.5; k3 = 0 uM.s-1; k4 = 0.06772 s-1; n = 2; kr = 1 uM-1.s-1; kf = 1 uM-1.s-1; kd = 0.001 uM-1.s-1; m = 2; KscalIL6 = 1000 uM-1; KscalIGF = 0.1 uM-1; kf2 = 1 uM-1